Organism: Bacillus cytotoxicus (strain DSM 22905 / CIP 110041 / 391-98 / NVH 391-98)

Sub-pathway: CoA from (R)-pantothenate
Step 1 of 5: Type III pantothenate kinase, gene coaX (Bcer98_0061), UniProt A7GJX8, EC 2.7.1.33
  (R)-pantothenate + ATP = (R)-4'-phosphopantothenate + ADP + H(+) [RHEA:16373]
  Cofactors: NH4(+), K(+)
  Location: Cytoplasm
  Function: Catalyzes the phosphorylation of pantothenate (Pan), the first step in CoA biosynthesis.
  Evidence for the pathway: by sequence model
Step 4 of 5: Phosphopantetheine adenylyltransferase, gene coaD (Bcer98_2632), UniProt A7GRV8, EC 2.7.7.3
  (R)-4'-phosphopantetheine + ATP + H(+) = 3'-dephospho-CoA + diphosphate [RHEA:19801]
  Cofactors: Mg(2+)
  Location: Cytoplasm
  Function: Reversibly transfers an adenylyl group from ATP to 4'-phosphopantetheine, yielding dephospho-CoA (dPCoA) and pyrophosphate.
  Evidence for the pathway: by sequence model

Pathway: coenzyme A biosynthesis (cofactor biosynthesis) in Bacillus cytotoxicus (strain DSM 22905 / CIP 110041 / 391-98 / NVH 391-98).
